MNXR203872: reaction in the MetaNetX namespace

Reaction: 15, 31-O-Didesmethyl-tacrolimus (MNXM1560249) [side 1] + H(+) (MNXM1) [side 2] + ADP (MNXM40333) [side 2] + phosphate (MNXM9) [side 2] = 15, 31-O-Didesmethyl-tacrolimus (MNXM1560249) [side 2] + ATP (MNXM3) [side 2] + H2O (WATER) [side 2]
Mass and charge balanced. Transport between compartments.
Compounds:
- 15, 31-O-Didesmethyl-tacrolimus (MNXM1560249; vmhM:1531tacr), C42H65NO12, charge 0, SMILES C=CCC1/C=C(/C)CC(C)CC(O)C2OC(O)(C(=O)C(=O)N3CCCCC3C(=O)OC(/C(C)=C/C3CCC(O)C(O)C3)C(C)C(O)CC1=O)C(C)CC2OC
- H(+) (MNXM1; mnx:PROTON), H, charge 1, SMILES [H+]
- ADP (MNXM40333; chebi:456216), C10H12N5O10P2, charge -3, SMILES NC1=NC=NC2=C1N=CN2[C@@H]1O[C@H](COP(=O)([O-])OP(=O)([O-])[O-])[C@@H](O)[C@H]1O
- phosphate (MNXM9; chebi:43474), HO4P, charge -2, SMILES [H]OP(=O)([O-])[O-]
- ATP (MNXM3; chebi:30616), C10H12N5O13P3, charge -4, SMILES NC1=NC=NC2=C1N=CN2[C@@H]1O[C@H](COP(=O)([O-])OP(=O)([O-])OP(=O)([O-])[O-])[C@@H](O)[C@H]1O
- H2O (WATER; mnx:WATER), H2O, charge 0, SMILES [H]O[H]

The same reaction in each source database:
- VMH 1531TACRteb: Water [cytosol] + ATP [cytosol] + 15, 31-O-Didesmethyl-tacrolimus [cytosol] => h [cytosol] + ADP [cytosol] + hydrogenphosphate [cytosol] + 15, 31-O-Didesmethyl-tacrolimus [extracellular]
